SHISAL2A
Organism: Homo sapiens
Identifier: Q6UWV7
Protein name: Protein shisa-like-2A

Regulation collected from pathway and interaction resources:
- AR (Androgen receptor) regulates transcription of SHISAL2A [HTRIdb; PMID 20610535]
- FOXP3 (Forkhead box protein P3) regulates transcription of SHISAL2A [HTRIdb; PMID 20554955]

Intercellular roles and location: transmembrane, transmembrane predicted